Complex: kirre cell adhesion complex
Organism: Drosophila melanogaster
Complex Portal accession: CPX-2991
Also called: duf complex
Assembly: Homodimer

Multi-purpose cell adhesion molecule (CAM) complex. Expressed in inter-ommatidial cells and is required for correct axonal pathway formation in the optic lobe and for programmed cell death in the developing retina. Expressed on myoblast founder cells and play a role in myoblast fusion during muscle development.

Gene Ontology: compound eye morphogenesis (GO:0001745); protein complex involved in cell adhesion (GO:0098636); regulation of myoblast fusion (GO:1901739); plasma membrane (GO:0005886); homophilic cell adhesion via plasma membrane adhesion molecules (GO:0007156); regulation of striated muscle tissue development (GO:0016202)

Components:
- kirre (UniProt Q9W4T9), 2 copies

PDB structures: 4ofi
Evidence: physical interaction evidence used in manual assertion (ECO:0000353); intact:EBI-9211351
References: PMID 20599904, PMID 24485456, PMID 11684662